1-(10Z-heptadecenoyl)-sn-glycero-3-phosphoethanolamine + (9Z,12Z)-octadecadienoyl-CoA = 1-(10Z-heptadecenoyl)-2-(9Z,12Z-octadecadienoyl)-sn-glycero-3-phosphoethanolamine + CoA
Rhea reaction RHEA:64228

Left side:
- 1-(10Z-heptadecenoyl)-sn-glycero-3-phosphoethanolamine [1-(10Z-heptadecenoyl)-sn-glycero-3-phosphoethanolamine zwitterion]: CHEBI:149768; formula C22H44NO7P, charge 0; SMILES CCCCCC/C=C\CCCCCCCCC(=O)OC[C@@H](O)COP(=O)([O-])OCC[NH3+]
- (9Z,12Z)-octadecadienoyl-CoA [linoleoyl-CoA(4−)]: CHEBI:57383; formula C39H62N7O17P3S, charge -4; SMILES CCCCC/C=C\C/C=C\CCCCCCCC(=O)SCCNC(=O)CCNC(=O)[C@H](O)C(C)(C)COP(=O)([O-])OP(=O)([O-])OC[C@H]1O[C@@H](n2cnc3c(N)ncnc32)[C@H](O)[C@@H]1OP(=O)([O-])[O-]
Right side:
- 1-(10Z-heptadecenoyl)-2-(9Z,12Z-octadecadienoyl)-sn-glycero-3-phosphoethanolamine [1-(10Z-heptadecenoyl)-2-linoleoyl-sn-glycero-3-phosphoethanolamine zwitterion]: CHEBI:149770; formula C40H74NO8P, charge 0; SMILES CCCCC/C=C\C/C=C\CCCCCCCC(=O)O[C@H](COC(=O)CCCCCCCC/C=C\CCCCCC)COP(=O)([O-])OCC[NH3+]
- CoA [coenzyme A(4−)]: CHEBI:57287; formula C21H32N7O16P3S, charge -4; SMILES CC(C)(COP(=O)([O-])OP(=O)([O-])OC[C@H]1O[C@@H](n2cnc3c(N)ncnc32)[C@H](O)[C@@H]1OP(=O)([O-])[O-])[C@@H](O)C(=O)NCCC(=O)NCCS
Reaction SMILES (left to right): CCCCCC/C=C\CCCCCCCCC(=O)OC[C@@H](O)COP(=O)([O-])OCC[NH3+].CCCCC/C=C\C/C=C\CCCCCCCC(=O)SCCNC(=O)CCNC(=O)[C@H](O)C(C)(C)COP(=O)([O-])OP(=O)([O-])OC[C@H]1O[C@@H](N2C=NC3=C2N=CN=C3N)[C@H](O)[C@@H]1OP(=O)([O-])[O-]>>CCCCC/C=C\C/C=C\CCCCCCCC(=O)O[C@H](COC(=O)CCCCCCCC/C=C\CCCCCC)COP(=O)([O-])OCC[NH3+].CC(C)(COP(=O)([O-])OP(=O)([O-])OC[C@H]1O[C@@H](N2C=NC3=C2N=CN=C3N)[C@H](O)[C@@H]1OP(=O)([O-])[O-])[C@@H](O)C(=O)NCCC(=O)NCCS
Status: approved, chemically balanced.
Gene Ontology function: GO:0106262 1-acylglycerophosphoethanolamine O-acyltransferase activity
Specific form of: a 1-acyl-sn-glycero-3-phosphoethanolamine + (9Z,12Z)-octadecadienoyl-CoA = 1-acyl-2-(9Z,12Z)-octadecadienoyl-sn-glycero-3-phosphoethanolamine + CoA (RHEA:37579)

Enzymes curated in Swiss-Prot (4 proteins, 4 organisms):
- Mus musculus (Mouse): Lpcat3, Lysophospholipid acyltransferase 5 (Q91V01; physiological direction left-to-right; experimental; PMID:25898003)
- Bos taurus (Bovine): LPCAT3, Lysophospholipid acyltransferase 5 (Q3SZL3; physiological direction left-to-right; by similarity)
- Homo sapiens (Human): LPCAT3, Lysophospholipid acyltransferase 5 (Q6P1A2; physiological direction left-to-right; by similarity)
- Rattus norvegicus (Rat): Lpcat3, Lysophospholipid acyltransferase 5 (Q5FVN0; physiological direction left-to-right; by similarity)

Literature: PMID:25898003
